A drug group

Name of this drug group: Mivavotinib
KEGG drug group DG03106

## Members
D11789  Mivavotinib (USAN/INN)
D11790  Mivavotinib citrate (USAN)
